Pectin degradation in Bacteroides thetaiotaomicron (strain ATCC 29148 / DSM 2079 / JCM 5827 / CCUG 10774 / NCTC 10582 / VPI-5482 / E50)

Class: Glycan metabolism

Sub-pathway: 2-dehydro-3-deoxy-D-gluconate from pectin
Step 4 of 5: 4-deoxy-L-threo-5-hexosulose-uronate ketol-isomerase 1, gene kduI1 (BT_3231), UniProt Q8A2S4, EC 5.3.1.17
  5-dehydro-4-deoxy-D-glucuronate = 3-deoxy-D-glycero-2,5-hexodiulosonate [RHEA:23896]
  Cofactors: Zn(2+)
  Function: Catalyzes the isomerization of 5-dehydro-4-deoxy-D-glucuronate to 3-deoxy-D-glycero-2,5-hexodiulosonate.
Step 4 of 5: 4-deoxy-L-threo-5-hexosulose-uronate ketol-isomerase 2, gene kduI2 (BT_4106), UniProt Q8A0B5, EC 5.3.1.17
  5-dehydro-4-deoxy-D-glucuronate = 3-deoxy-D-glycero-2,5-hexodiulosonate [RHEA:23896]
  Cofactors: Zn(2+)
